Organism: Botrytis cinerea (strain B05.10) (Noble rot fungus) (Botryotinia fuckeliana)

Member: Phosphatidylethanolamine N-methyltransferase, gene CHO2, UniProt A6S950, EC 2.1.1.17
  a 1,2-diacyl-sn-glycero-3-phosphoethanolamine + S-adenosyl-L-methionine = a 1,2-diacyl-sn-glycero-3-phospho-N-methylethanolamine + S-adenosyl-L-homocysteine + H(+) [RHEA:11164]
  Location: Endoplasmic reticulum membrane; Multi-pass membrane protein
  Evidence for the pathway: by sequence model

Pathway: phosphatidylcholine biosynthesis (phospholipid metabolism) in Botrytis cinerea (strain B05.10) (Noble rot fungus) (Botryotinia fuckeliana).
